Organism: Homo sapiens
Category: Drug Action

## Description
Verapamil, known as the brand names Calan, Isoptin, Tarka, and Verelan, is a non-dihydropyridine calcium channel blocker used in the treatment of angina, arrhythmia, and hypertension. It is used for the treament of vasopastic angina, unstable angina, chronic stable angina, treat hypertension, for the prophylaxis of repetitive paroxysmal supraventricular tachycardia,and atrial fibrillation or atrial flutter in combination with digoxin. It is normally given intravenously, so it has a rapid release with a short duration of action. Verapamil acts on smooth muscles and cardiac muscles. Verapamil is an L-type calcium channel blocker with antiarrhythmic, antianginal, and antihypertensive activity. The inhibition of L-type calcium channels prevents the influx of calcium in vascular smooth muscle myocytes and the heart's cardiomyocytes, which prevents contraction of vascular smooth muscles and heart muscles. Preventing the contraction of vascular smooth muscles causes relaxation or dilation of peripheral blood vessels. This reduction in vascular resistance also reduces the force on the heart, decreasing myocardial energy consumption and oxygen requirements. Verapamil's mechanism of action in the treatment of cluster headaches is unclear, but is thought to be involved with its effect on calcium channels.

## Proteins
Myosin light chain kinase, smooth muscle (MYLK, Q15746); Voltage-dependent L-type calcium channel subunit beta-1 (CACNB1, Q02641); Voltage-dependent L-type calcium channel subunit alpha-1C (CACNA1C, Q13936); Myosin light chain 3 (MYL3, P08590); Inositol 1,4,5-trisphosphate receptor type 1 (ITPR1, Q14643); Voltage-dependent calcium channel subunit alpha-2/delta-1 (CACNA2D1, P54289); Calmodulin; Kinase

## Genes in the diagram
PPP1CB, CALM1

## Compounds and other labels in the diagram
Activation; Calcium; Inhibition; Magnesium; Manganese; Protein; Verapamil

## References
PMID 3417683, PMID 3357795, PMID 2789520, PMID 10198165, PMID 8575746, PMID 9160829, PMID 6385987, PMID 7925473, PMID 12508121, PMID 2843813, PMID 14702039

Pathway: Verapamil Calcium Channel Vasodilation Action Pathway (SMP0126373, PW127968)